# hsa-miR-484
Organism: Homo sapiens
Identifier: MIMAT0002174

Regulation collected from pathway and interaction resources:
- RUNX1 (Runt-related transcription factor 1) induces transcription of hsa-miR-484 [TransmiR; PMID 25936528]